# paqr-1, Protein PAQR-1 (Caenorhabditis elegans)

Lipid-related gene in the LIPID MAPS Proteome Database (LMP007983). Gene ID 177416. UniProt Q94177.

Synonyms: CELE_C43G2.1
Alternate names: Protein PAQR-1
Function: Probable receptor, which may be involved in metabolic pathways that regulate lipid metabolism such as fatty acid oxidation. {ECO:0000250}.
Similarity: Belongs to the ADIPOR family. {ECO:0000305}.
Subcellular Location: Membrane {ECO:0000305}; Multi-pass membrane protein {ECO:0000305}.
GO function: hormone binding (ISS); receptor activity (IBA)
GO process: adiponectin-activated signaling pathway (IBA); fatty acid oxidation (ISS); hormone-mediated signaling pathway (ISS)
GO component: integral component of membrane (IEA); plasma membrane (IBA)
Domains: AdipoR/Haemolysin-III-related; PAC motif